DMKH2-13 (cpd23254) in ModelSEED biochemistry

formula C75H112O2, charge 0, mass 1044.0; SMILES CC(C)=CCC/C(C)=C/CC/C(C)=C/CC/C(C)=C/CC/C(C)=C/CC/C(C)=C/CC/C(C)=C/CC/C(C)=C/CC/C(C)=C/CC/C(C)=C/CC/C(C)=C/CC/C(C)=C/CC/C(C)=C/Cc1cc(O)c2ccccc2c1O; InChIKey HPJVTYODWHYFMV-ZNWIKROFSA-N

Synonyms: 2-[(2E,6E,10E,14E,18E,22E,26E,30E,34E,38E,42E,46E)-3,7,11,15,19,23,27,31,35,39,43,47,51-tridecamethyldopentaconta-2,6,10,14,18,22,26,30,34,38,42,46,50-tridecaen-1-yl]naphthalene-1,4-diol; 2-demethylmenaquinol-13; demethylmenaquinol-13

MetaCyc CPD-12122; ChEBI 84553

Formed in:
- H+ + 1-4-Dihydroxy-2-naphthoate + all-trans-tridecaprenyl diphosphate => CO2 + PPi + DMKH2-13 (rxn21349, EC 2.5.1.74)
- NADPH + H+ + DMK-13 <=> NADP + DMKH2-13 (rxn36808, EC 1.6.5.2)
- NADH + H+ + DMK-13 <=> NAD + DMKH2-13 (rxn36809, EC 1.6.5.2)
Consumed in:
- Acceptor + DMKH2-13 <=> DMK-13 + Donor-H2 (rxn21456)
- S-Adenosyl-L-methionine + DMKH2-13 <=> S-Adenosyl-homocysteine + H+ + MKH2-13 (rxn25522, EC 2.1.1.163)